Type: protein
Organism: Homo sapiens

Curated causal relations that act on it:
- SMAD3 (SMAD family member 3) down-regulates the activity of [this protein] by binding.
  Evidence (PMID 18003659; Homo sapiens): TGF-beta represses transcription of pulmonary surfactant protein-B gene in lung epithelial cells. Repression is mediated by SMAD3 through interactions with NKX2.1 and [this protein], two key transcription factors that are positive regulators of SpB transcription. In this study, we found that SMAD3 interacts through its MAD domains, MH1 and MH2 with NKX2.1 and [this protein] proteins. The sites of interaction on NKX2.1 are located within the NH2 and COOH domains, known to be involved in transactivation function.

Regulated entity: FOXA1
Identifier: P55317
Protein name: Hepatocyte nuclear factor 3-alpha